2',3',4',5'-tetrachloro-4-biphenylol
Homo sapiens, Comparative Toxicogenomics Database, MeSH C104006

2',3',4',5'-tetrachloro-4-biphenylol binds to protein:
- ESR1, ESR2 (PMID 10964929)

Interactions in context:
- 2',3',4',5'-tetrachloro-4-biphenylol inhibits the reaction [Diethylstilbestrol results in increased activity of CAMK4 protein] (PMID 16413991)
- 2',3',4',5'-tetrachloro-4-biphenylol inhibits the reaction [Estradiol results in increased activity of CAMK4 protein] (PMID 16413991)
- 2',3',4',5'-tetrachloro-4-biphenylol binds to and results in increased activity of ESR1 protein (PMID 11530281)
- 2',3',4',5'-tetrachloro-4-biphenylol inhibits the reaction [Estradiol binds to ESR1 protein] (PMID 10964929)
- 2',3',4',5'-tetrachloro-4-biphenylol inhibits the reaction [Estradiol binds to ESR2 protein] (PMID 10964929)
- 2',3',4',5'-tetrachloro-4-biphenylol promotes the reaction [ESR2 protein binds to NCOA1 protein] (PMID 10964929)
- 2',3',4',5'-tetrachloro-4-biphenylol promotes the reaction [ESR2 protein binds to NCOA2 protein] (PMID 10964929)
